Organism: Neisseria meningitidis serogroup B (strain ATCC BAA-335 / MC58)

Sub-pathway: menaquinol from 1,4-dihydroxy-2-naphthoate
Step 2 of 2: Ubiquinone/menaquinone biosynthesis C-methyltransferase UbiE, gene ubiE (NMB0743), UniProt Q9K075, EC 2.1.1.163, 2.1.1.201
  a 2-demethylmenaquinol + S-adenosyl-L-methionine = a menaquinol + S-adenosyl-L-homocysteine + H(+) [RHEA:42640]
  a 2-methoxy-6-(all-trans-polyprenyl)benzene-1,4-diol + S-adenosyl-L-methionine = a 5-methoxy-2-methyl-3-(all-trans-polyprenyl)benzene-1,4-diol + S-adenosyl-L-homocysteine + H(+) [RHEA:28286]
  Function: Methyltransferase required for the conversion of demethylmenaquinol (DMKH2) to menaquinol (MKH2) and the conversion of 2-polyprenyl-6-methoxy-1,4-benzoquinol (DDMQH2) to 2-polyprenyl-3-methyl-6-methoxy-1,4-benzoquinol (DMQH2).
  Evidence for the pathway: by sequence model

Pathway: menaquinone biosynthesis (quinol/quinone metabolism) in Neisseria meningitidis serogroup B (strain ATCC BAA-335 / MC58).
